enabled by dact2 Drer
GO-CAM causal activity model. Organism: Danio rerio.

Activities:
1. activity of dact2 [mutant phenotype: PMID 32454406]

Gene products: dact2